Reaction: Pyrene + Oxygen <=> Pyrene-1,2-oxide + H2O
KEGG reaction R09169

Equation
Pyrene + Oxygen <=> Pyrene-1,2-oxide + H2O

Compounds
* H2O (C00001, H2O)
* Oxygen (C00007, O2)
* Pyrene (C14335, C16H10)
* Pyrene-1,2-oxide (C18267, C16H10O)

Substrate-product pairs
* Pyrene / Pyrene-1,2-oxide (RC01445)

Pathways
* Polycyclic aromatic hydrocarbon degradation (map00624)
* Microbial metabolism in diverse environments (map01120)

Enzymes
* (EC 1.14.-.-)

Comment
* pyrene 1,2-monooxygenase
